Organism: Hyperthermus butylicus (strain DSM 5456 / JCM 9403 / PLM1-5)

Sub-pathway: UDP from UMP (UMPK route)
Step 1 of 1: Uridylate kinase, gene pyrH (Hbut_1037), UniProt A2BLM0, EC 2.7.4.22
  UMP + ATP = UDP + ADP [RHEA:24400]
  Regulation: Inhibited by UTP.
  Location: Cytoplasm
  Evidence for the pathway: by sequence model

Pathway: CTP biosynthesis via de novo pathway (pyrimidine metabolism) in Hyperthermus butylicus (strain DSM 5456 / JCM 9403 / PLM1-5).
